One subsystem of Published model iCR744, a genome-scale metabolic model of an organism that the file does not name: 8 reactions and 9 genes.
The model file names no subsystems; reactions are grouped by the subsystem or pathway that their identifiers have in BiGG, VMH, KEGG or MetaCyc, so a group may be only a fragment of its pathway.

reaction | equation | compartment | EC | gene rule | PMID
Glycolaldehyde dehydrogenase | gcald + h2o + nad => glyclt + 2 h + nadh | cytoplasm | 1.2.1.21 | - | -
dihydrofolate reductase | dhf + nadp <=> fol + nadph | cytoplasm | - | Rfer_2985 | -
2-amino-4-hydroxy-6-hydroxymethyldihydropteridine diphosphokinase | 2ahhmp + atp => 2ahhmd + amp + h | cytoplasm | - | Rfer_2508 | -
formyltetrahydrofolate deformylase | 10fthf + h2o => for + h + thf | cytoplasm | 3.5.1.10 | Rfer_0609 | -
glycine cleavage system | gly + nad + thf => co2 + mlthf + nadh + nh4 | cytoplasm | 1.4.4.2, 1.8.1.4, 2.1.2.10 | Rfer_3020 or Rfer_3019 or Rfer_2214 or Rfer_3021 | -
5,10-methylenetetrahydrofolate reductase (NADH) | 2 h + mlthf + nadh => 5mthf + nad | cytoplasm | 1.5.1.20 | Rfer_0654 | -
methylenetetrahydrofolate dehydrogenase (NADP) | mlthf + nadp <=> methf + nadph | cytoplasm | 1.5.1.5 | Rfer_2209 | -
methenyltetrahydrofolate cyclohydrolase | h2o + methf <=> 10fthf + h | cytoplasm | 1.5.1.15, 3.5.4.9 | Rfer_2209 | -

Genes: Rfer_0609, Rfer_3020, Rfer_3019, Rfer_2214, Rfer_3021, Rfer_0654, Rfer_2985, Rfer_2508, Rfer_2209

Subsystem: Folate Metabolism